MED13L
Organism: Homo sapiens
Identifier: Q71F56
Protein name: Mediator of RNA polymerase II transcription subunit 13-like

Regulation collected from pathway and interaction resources:
ATM (Serine-protein kinase ATM) acts on MED13L [SPIKE; PMID 17525332]
CUL1+FBXW7+SKP1 complex inhibits MED13L [SIGNOR; PMID 23322298]
FBXW7 (F-box/WD repeat-containing protein 7) inhibits MED13L [SIGNOR; PMID 23322298]
MYC (Myc proto-oncogene protein) inhibits MED13L [SPIKE; PMID 17093053]
ESR1 (Estrogen receptor) regulates transcription of MED13L [ENCODE-proximal, HTRIdb, PAZAR, ReMap, DoRothEA confidence B; PMID 18414489]
FOXP3 (Forkhead box protein P3) regulates transcription of MED13L [HTRIdb; PMID 20554955]
Binding partners, no direction known: CDK19 [HINT, SPIKE; PMID 32707033, 33961781, 17145710]; MED10 [HINT, SPIKE; PMID 14576168, 15175163, 33961781, 35271311, 17145710]; MED19 [HINT, SPIKE; PMID 15175163, 21729782, 33961781, 35271311, 17145710]; MED26 [HINT, SPIKE; PMID 15175163, 21729782, 17145710]; MED29 [HINT, SPIKE; PMID 15175163, 33961781, 35271311, 17145710]; MED9 [HINT, SPIKE; PMID 14638676, 15175163, 35271311, 17145710]

Intercellular roles and location: intracellular